gnl3l (ZFIN:ZDB-GENE-040723-1)
Organism: Danio rerio
Type: Gene Ontology causal activity model

Annotated activities:
- gnl3l acts causally upstream of or within rRNA processing [mutant phenotype: PMID 24211311]